Ubiquinone and other terpenoid-quinone biosynthesis in Plasmodium cynomolgi strain B
Subsystem of iAM_Pc455, a genome-scale metabolic model of Plasmodium cynomolgi strain B. It holds 1 reaction and 1 gene.
The model file names no subsystems; reactions are grouped by the subsystem or pathway that their identifiers have in BiGG, VMH, KEGG or MetaCyc, so a group may be only a fragment of its pathway.

1. R05611
   All-trans-Heptaprenyl diphosphate + Isopentenyl diphosphate → All-trans-Octaprenyl diphosphate + Diphosphate  (cytosol)
   Genes: PCYB_042740